MNXR168256: reaction in the MetaNetX namespace

Reaction: an S-alkyl-L-cysteine = 2-aminoprop-2-enoate + an alkyl thiol
Not balanced or not checked.

The same reaction in each source database:
- Rhea 43016: an S-alkyl-L-cysteine = an alkyl thiol + 2-aminoprop-2-enoate
